EC 3.4.22.39: adenain

Class: Hydrolases (EC 3.-.-.-) > Acting on peptide bonds (peptidases) (EC 3.4.-.-) > Cysteine endopeptidases (EC 3.4.22.-)
Reaction catalysed:
- Cleaves proteins of the adenovirus and its host cell at two consensus sites: -Yaa-Xaa-Gly-Gly-|-Xaa- and -Yaa-Xaa-Gly-Xaa-|-Gly- (in which Yaa is Met, Ile or Leu, and Xaa is any amino acid)
Comments:
- A cysteine endopeptidase from adenoviruses.
- Activity is greatly stimulated by the binding to the enzyme of an 11-residue peptide from the adenovirus capsid protein pre-VI at a site separate from the active site.
- Belongs to peptidase family C5.

Swiss-Prot proteins (26 in 26 organisms):
- Avian adenovirus 8 (strain ATCC A-2A) (FAdV-8) (Fowl adenovirus 8): L3 (Q9QM72)
- Bovine adenovirus 2 (BAdV-2) (Mastadenovirus bos2): L3 (Q96629)
- Bovine adenovirus 4 (BAdV-4): L3 (O71150)
- Bovine adenovirus 7 (BAdV-7): L3 (P19151)
- Bovine adenovirus B serotype 3 (BAdV-3) (Mastadenovirus bos3): L3 (P19119)
- Bovine adenovirus C serotype 10 (BAdV-10) (Mastadenovirus bos10): L3 (O71070)
- Canine adenovirus serotype 1 (strain CLL) (CAdV-1) (Canine adenovirus 1 (strain CLL)): L3 (P68984)
- Canine adenovirus serotype 1 (strain RI261) (CAdV-1) (Canine adenovirus 1 (strain RI261)): L3 (P68985)
- Canine adenovirus serotype 1 (strain Utrecht) (CAdV-1) (Canine adenovirus 1 (strain Utrecht)): L3 (P68986)
- Canine adenovirus serotype 2 (strain Toronto A 26-61) (CAdV-2) (Canine adenovirus 2 (strain Toronto A 26-61)): L3 (P87563)
- Equine adenovirus B serotype 2 (EAdV-2) (Equine adenovirus 2): L3 (O40958)
- Fowl adenovirus A serotype 1 (strain CELO / Phelps) (FAdV-1) (Avian adenovirus gal1 (strain Phelps)): L3 (P42672)
- Frog adenovirus 1 (strain ATCC VR-896) (FrAdV-1): L3 (Q9IIH4)
- Human adenovirus A serotype 12 (HAdV-12) (Human adenovirus 12): L3 (P09569)
- Human adenovirus B serotype 3 (HAdV-3) (Human adenovirus 3): L3 (P10381)
- Human adenovirus C serotype 2 (HAdV-2) (Human adenovirus 2): L3 (P03252)
- Human adenovirus C serotype 5 (HAdV-5) (Human adenovirus 5): L3 (P03253)
- Human adenovirus D serotype 17 (HAdV-17) (Human adenovirus 17): L3 (Q9WF19)
- Human adenovirus D serotype 9 (HAdV-9) (Human adenovirus 9): L3 (Q5TJ03)
- Human adenovirus E serotype 4 (HAdV-4) (Human adenovirus 4): L3 (P07885)
- Human adenovirus F serotype 40 (HAdV-40) (Human adenovirus 40): L3 (P11825)
- Human adenovirus F serotype 41 (HAdV-41) (Human adenovirus 41): L3 (P11826)
- Murine adenovirus A serotype 1 (MAdV-1) (Murine adenovirus 1): L3 (P30202)
- Ovine adenovirus D serotype 7 (isolate OAV287) (OAdV-7) (Ovine adenovirus 7): L3 (Q83906)
- Porcine adenovirus A serotype 3 (PAdV-3) (Porcine adenovirus 3): L3 (Q84177)
- Snake adenovirus serotype 1 (SnAdV-1): L3 (Q8JN66)
